Mechanisms of regulated neurotrophin secretion
Mechanisms and regulation of neurotrophin synthesis and secretion. Mohammad A. Al-Qudah, et al. Neurosciences (Riyadh). 2016 Oct;21(4):306-313. PMC5224427, F2

The mechanisms of regulated neurotrophin secretion. Neurotrophins secretion relies on elevation of intracellular Ca2+ concentration. The Ca2+ influx through voltage gated calcium channels (VGCC) and/or NMDA receptor upon depolarization and Ca2+ release from IP3R in response to metabotropic glutamate receptor (mGLUR) activation causes an increase in intracellular Ca2+. The Ca2+ influx induces Ca2+ release from ryanodine receptors (RyR), which amplifies the CA2+ rise. The Ca2+ activates calcium calmodulin kinase II (CaMKII) inducing the fusion of the secretory vesicles in a mechanism involving the protein kinase A (PKA) action. Secreted neurotrophins act in a positive feedback mechanism to augment intracellular Ca2+ rise. Activation of PKG via the nitric oxide (NO) signaling pathway down-regulate neurotrophins secretion by desensitizing many proteins involved in the release process. Trk - tropomyosin-related kinase, PLC -phospholypase C, IP3- inositol 1, 4, 5-trisphosphate, IP3R- IP3-receptor, sGC- soluble guanylyl cyclase, PKG- protein kinase G, Na+ - Sodium, AMPA-a-amino-3-hydroxy-5-methyl-4-isoxazolepropionic acid receptor, NMDA - The N-methyl-D-aspartate receptor, Dep - depolarization, Ca2+ - calcium2+
